Compound: Glucoraphanin
KEGG compound C08419
Also called: 4-Methylsulfinylbutyl glucosinolate

## Properties
  Formula: C12H23NO10S3
  Exact mass: 437.0484
  Mol weight: 437.51

## Pathways
  Glucosinolate biosynthesis (map00966)

## Classification
  Phytochemical compounds > Amino acid related compounds > Glucosinolates > Glucosinolates derived from methionine

## Cross-references
  CAS: 21414-41-5
  PubChem: 10615
  ChEBI: 79311
  KNApSAcK: C00007545
  J-GLOBAL: J398.665I
